(2E)-hexadecenoyl-CoA + NADH + H(+) = hexadecanoyl-CoA + NAD(+)
Rhea reaction RHEA:46072

Left side:
- (2E)-hexadecenoyl-CoA [(E)-hexadec-2-enoyl-CoA(4−)]: CHEBI:61526; formula C37H60N7O17P3S, charge -4; SMILES CCCCCCCCCCCCC/C=C/C(=O)SCCNC(=O)CCNC(=O)[C@H](O)C(C)(C)COP(=O)([O-])OP(=O)([O-])OC[C@H]1O[C@@H](n2cnc3c(N)ncnc32)[C@H](O)[C@@H]1OP(=O)([O-])[O-]
- NADH [NADH(2−)]: CHEBI:57945; formula C21H27N7O14P2, charge -2; SMILES NC(=O)C1=CN([C@@H]2O[C@H](COP(=O)([O-])OP(=O)([O-])OC[C@H]3O[C@@H](n4cnc5c(N)ncnc54)[C@H](O)[C@@H]3O)[C@@H](O)[C@H]2O)C=CC1
- H(+) [hydron]: CHEBI:15378; formula H, charge 1; SMILES [H+]
Right side:
- hexadecanoyl-CoA [palmitoyl-CoA(4−)]: CHEBI:57379; formula C37H62N7O17P3S, charge -4; SMILES CCCCCCCCCCCCCCCC(=O)SCCNC(=O)CCNC(=O)[C@H](O)C(C)(C)COP(=O)([O-])OP(=O)([O-])OC[C@H]1O[C@@H](n2cnc3c(N)ncnc32)[C@H](O)[C@@H]1OP(=O)([O-])[O-]
- NAD(+) [NAD(1−)]: CHEBI:57540; formula C21H26N7O14P2, charge -1; SMILES NC(=O)c1ccc[n+]([C@@H]2O[C@H](COP(=O)([O-])OP(=O)([O-])OC[C@H]3O[C@@H](n4cnc5c(N)ncnc54)[C@H](O)[C@@H]3O)[C@@H](O)[C@H]2O)c1
Reaction SMILES (left to right): CCCCCCCCCCCCC/C=C/C(=O)SCCNC(=O)CCNC(=O)[C@H](O)C(C)(C)COP(=O)([O-])OP(=O)([O-])OC[C@H]1O[C@@H](N2C=NC3=C2N=CN=C3N)[C@H](O)[C@@H]1OP(=O)([O-])[O-].NC(=O)C1=CN([C@@H]2O[C@H](COP(=O)([O-])OP(=O)([O-])OC[C@H]3O[C@@H](N4C=NC5=C4N=CN=C5N)[C@H](O)[C@@H]3O)[C@@H](O)[C@H]2O)C=CC1.[H+]>>CCCCCCCCCCCCCCCC(=O)SCCNC(=O)CCNC(=O)[C@H](O)C(C)(C)COP(=O)([O-])OP(=O)([O-])OC[C@H]1O[C@@H](N2C=NC3=C2N=CN=C3N)[C@H](O)[C@@H]1OP(=O)([O-])[O-].NC(=O)C1=CC=C[N+]([C@@H]2O[C@H](COP(=O)([O-])OP(=O)([O-])OC[C@H]3O[C@@H](N4C=NC5=C4N=CN=C5N)[C@H](O)[C@@H]3O)[C@@H](O)[C@H]2O)=C1
Status: approved, chemically balanced.
Gene Ontology function: GO:0050343 trans-2-enoyl-CoA reductase (NADH) activity
Specific form of: a 2,3-saturated acyl-CoA + NAD(+) = a (2E)-enoyl-CoA + NADH + H(+) (RHEA:18177)

Enzymes curated in Swiss-Prot (1 proteins, 1 organisms):
- Mycobacterium tuberculosis (strain ATCC 25618 / H37Rv): inhA, Enoyl-[acyl-carrier-protein] reductase [NADH] (P9WGR1; physiological direction left-to-right; experimental; PMID:7599116)

Literature: PMID:7599116
